Caption: Schematic representation of the metabolic pathways involved in carbohydrate conversion to fat in the liver. Represented are glycolysis, part of the citric acid cycle, citrate cleavage enzyme, fatty acid synthase, fatty acyl-CoA desaturase, pentosephosphate pathway and triacylglycerol synthesis. The following nonstandard abbreviations are used: Fru, fructose; Gluc, glucose; Fru-1P, fructose 1-phosphate; Gluc-6-P, glucose 6-phosphate; TrP, triosephosphates; OxAc, oxaloacetate; Citr, citrate; Mal, malonyl-; CAC, citric acid cycle; Facyl-, fatty acyl; –(C=C)–, monounsaturated, long-chain fatty acid; TAG, triacylglycerol; PPP, pentosephosphate pathway. Red triangles denote enzymes or other proteins whose gene expression was upregulated at least 1.5-fold, and they are as follows: 1, glucose transporter 5; 2, ketohexokinase; 3, glucokinase; 4, components of pyruvate dehydrogenase complex (pyruvate dehydrogenase kinase isoenzymes); 5, citrate cleavage enzyme; 6, glucose 6-phosphate dehydrogenase; 7, stearoyl (fatty acyl)-CoA desaturase; 8, acylglycerol O-acyltransferase; 9, malic enzyme (cytosolic and NADP-dependent). The pentosephosphate pathway (PPP) is represented here at the lower right side of the figure by the reaction catalyzed by glucose 6-phosphate dehydrogenase, which was upregulated in HCD-fed animals. Genes encoding enzymes involved in fatty acid β-oxidation, a pathway that may contribute to triacylglycerol accumulation in the liver, were not found to be changed. Also, some of the genes listed in Table are not represented in the figure in order to keep a certain degree of simplicity. Enzyme classification (EC) for the enzymes in the map is given in Table
Paper: Genome-wide transcriptome expression in the liver of a mouse model of high carbohydrate diet-induced liver steatosis and its significance for the disease. Ion V. Deaciuc, et al. Hepatol Int. 2008 Mar;2(1):39-49. PMC2716868, F4
Pathway figure: Schematic representation of the metabolic pathways involved in carbohydrate conversion to fat in the liver
